MNXR168828: reaction in the MetaNetX namespace

Reaction: apo-[peptidyl-carrier protein] + CoA = holo-[peptidyl-carrier protein] + adenosine 3',5'-bisphosphate
Not balanced or not checked.
Compounds:
- apo-[peptidyl-carrier protein] (MNXM1090316; rheaG:11479)
- CoA (MNXM727276; chebi:57287), C21H32N7O16P3S, charge -4, SMILES CC(C)(COP(=O)([O-])OP(=O)([O-])OC[C@H]1O[C@@H](N2C=NC3=C2N=CN=C3N)[C@H](O)[C@@H]1OP(=O)([O-])[O-])[C@@H](O)C(=O)NCCC(=O)NCCS
- holo-[peptidyl-carrier protein] (MNXM1090317; rheaG:11480)
- adenosine 3',5'-bisphosphate (MNXM1103458; chebi:58343), C10H11N5O10P2, charge -4, SMILES NC1=NC=NC2=C1N=CN2[C@@H]1O[C@H](COP(=O)([O-])[O-])[C@@H](OP(=O)([O-])[O-])[C@H]1O

The same reaction in each source database:
- Rhea 46228: apo-[peptidyl-carrier protein] + CoA = holo-[peptidyl-carrier protein] + adenosine 3',5'-bisphosphate + H(+)
